KCS14, 3-ketoacyl-CoA synthase 14 (Arabidopsis thaliana)

Lipid-related gene in the LIPID MAPS Proteome Database (LMP010947). Gene ID 820190. UniProt Q9SS39.

Synonyms: 3-ketoacyl-CoA synthase 14; KCS14
Alternate names: 3-ketoacyl-CoA synthase 14
EC Number: 2.3.1.199
Summary: Encodes KCS14, a member of the 3-ketoacyl-CoA synthase family involved in the biosynthesis of VLCFA (very long chain fatty acids).
Catalytic Activity: A very-long-chain acyl-CoA + malonyl-CoA = CoA + a very-long-chain 3-oxoacyl-CoA + CO(2).
Induction: Repressed by herbicides such as flufenacet and benfuresate. {ECO:0000269 PubMed:12916765}.
Pathway: Lipid metabolism; fatty acid biosynthesis.
Similarity: Belongs to the chalcone/stilbene synthases family. {ECO:0000305}.
Similarity: Contains 1 FAE (fatty acid elongase) domain. {ECO:0000305}.
Subcellular Location: Membrane {ECO:0000305}; Single-pass membrane protein {ECO:0000305}.
KEGG pathways: Biosynthesis of secondary metabolites; Fatty acid elongation
BioCyc pathways: very long chain fatty acid biosynthesis I
GO function: transferase activity, transferring acyl groups other than amino-acyl groups (IEA)
GO process: fatty acid biosynthetic process (IEA)
GO component: integral component of membrane (IEA)
Domains: 3-Oxoacyl-[acyl-carrier-protein (ACP)] synthase III C-terminal; FAE1/Type III polyketide synthase-like protein; Thiolase-like; Thiolase-like, subgroup; Very-long-chain 3-ketoacyl-CoA synthase